RHEA:53744: D-aminoacyl-tRNA deacylase (part 1 of 3)

Enzyme classification: EC 3.1.1.96, D-aminoacyl-tRNA deacylase
Equation: glycyl-tRNA(Ala) + H2O = tRNA(Ala) + glycine + H(+)
Left side:
- glycyl-tRNA(Ala): GENERIC:13640; reactive part 3'-glycyladenylyl group (CHEBI:78522)
- H2O [water]: CHEBI:15377; formula H2O, charge 0; SMILES O
Right side:
- tRNA(Ala): GENERIC:9657; reactive part AMP 3'-end residue (CHEBI:78442)
- glycine [glycine zwitterion]: CHEBI:57305; formula C2H5NO2, charge 0; SMILES [NH3+]CC(=O)[O-]
- H(+) [hydron]: CHEBI:15378; formula H, charge 1; SMILES [H+]
Reaction SMILES (left to right): *P(=O)([O-])OC[C@H]1O[C@@H](N2C=NC3=C(N)N=CN=C32)[C@H](O)[C@@H]1OC(=O)C[NH3+].[H]O[H]>>*P(=O)([O-])OC[C@H]1O[C@@H](N2C=NC3=C(N)N=CN=C32)[C@H](O)[C@@H]1O.[NH3+]CC(=O)[O-].[H+]
Status: approved, chemically balanced.
Gene Ontology function: GO:0106026 Gly-tRNA(Ala) deacylase activity

Enzymes curated in Swiss-Prot (600 proteins, 597 organisms):
- Arabidopsis thaliana (Mouse-ear cress): GEK1, D-aminoacyl-tRNA deacylase (Q9ZPQ3; experimental; PMID:17251192)
- Danio rerio (Zebrafish) (Brachydanio rerio): dtd1, D-aminoacyl-tRNA deacylase 1 (F1QGC8; experimental; PMID:28362257); dtd2, D-aminoacyl-tRNA deacylase 2 (Q68EL2; experimental; PMID:29410408)
- Drosophila melanogaster (Fruit fly): Dtd, D-aminoacyl-tRNA deacylase (Q9VGP0; experimental; PMID:28362257)
- Escherichia coli (strain K12): dtd, D-aminoacyl-tRNA deacylase (P0A6M4; experimental; PMID:28362257)
- Gallus gallus (Chicken): DTD2, D-aminoacyl-tRNA deacylase 2 (E1C762; experimental; PMID:29410408)
- Homo sapiens (Human): DTD1, D-aminoacyl-tRNA deacylase 1 (Q8TEA8; by similarity); DTD2, D-aminoacyl-tRNA deacylase 2 (Q96FN9; experimental; PMID:29410408)
- Leishmania major: dtd1, D-aminoacyl-tRNA deacylase 1 (Q4Q1E7; experimental; PMID:28362257)
- Mus musculus (Mouse): Dtd2, D-aminoacyl-tRNA deacylase 2 (Q8BHA3; experimental; PMID:29410408); Dtd1, D-aminoacyl-tRNA deacylase 1 (Q9DD18; by similarity)
- Plasmodium falciparum (isolate 3D7): DTD, D-aminoacyl-tRNA deacylase (Q8IIS0; experimental; PMID:28362257)
- Trypanosoma brucei brucei (strain 927/4 GUTat10.1): Tb07.22O10.390, Multi-aminoacyl-tRNA synthetase complex-associated protein 1 (Q57XN4; experimental; PMID:40274265)
- Acaryochloris marina (strain MBIC 11017): dtd, D-aminoacyl-tRNA deacylase (B0BZ98; by sequence model)
- Acetivibrio thermocellus (strain ATCC 27405 / DSM 1237 / JCM 9322 / NBRC 103400 / NCIMB 10682 / NRRL B-4536 / VPI 7372) (Clostridium thermocellum): dtd, D-aminoacyl-tRNA deacylase (A3DF46; by sequence model)
- Acidothermus cellulolyticus (strain ATCC 43068 / DSM 8971 / 11B): dtd, D-aminoacyl-tRNA deacylase (A0LQX9; by sequence model)
- Acidovorax ebreus (strain TPSY) (Diaphorobacter sp. (strain TPSY)): dtd, D-aminoacyl-tRNA deacylase (B9MCH0; by sequence model)
- Acidovorax sp. (strain JS42): dtd, D-aminoacyl-tRNA deacylase (A1WC42; by sequence model)
- Acinetobacter baumannii (strain AB0057): dtd, D-aminoacyl-tRNA deacylase (B7I245; by sequence model)
- Acinetobacter baumannii (strain AB307-0294): dtd, D-aminoacyl-tRNA deacylase (B7GUW9; by sequence model)
- Acinetobacter baumannii (strain ACICU): dtd, D-aminoacyl-tRNA deacylase (B2I1P4; by sequence model)
- Acinetobacter baumannii (strain ATCC 17978 / DSM 105126 / CIP 53.77 / LMG 1025 / NCDC KC755 / 5377): dtd, D-aminoacyl-tRNA deacylase (A3MA28; by sequence model)
- Acinetobacter baumannii (strain AYE): dtd, D-aminoacyl-tRNA deacylase (B0V9V8; by sequence model)
- Acinetobacter baumannii (strain SDF): dtd, D-aminoacyl-tRNA deacylase (B0VP57; by sequence model)
- Acinetobacter baylyi (strain ATCC 33305 / BD413 / ADP1): dtd, D-aminoacyl-tRNA deacylase (Q6F6W0; by sequence model)
- Actinobacillus pleuropneumoniae serotype 3 (strain JL03): dtd, D-aminoacyl-tRNA deacylase (B0BTX7; by sequence model)
- Actinobacillus pleuropneumoniae serotype 5b (strain L20): dtd, D-aminoacyl-tRNA deacylase (A3N3P1; by sequence model)
- Actinobacillus pleuropneumoniae serotype 7 (strain AP76): dtd, D-aminoacyl-tRNA deacylase (B3H319; by sequence model)
- Actinobacillus succinogenes (strain ATCC 55618 / DSM 22257 / CCUG 43843 / 130Z): dtd, D-aminoacyl-tRNA deacylase (A6VL72; by sequence model)
- Aeromonas hydrophila subsp. hydrophila (strain ATCC 7966 / DSM 30187 / BCRC 13018 / CCUG 14551 / JCM 1027 / KCTC 2358 / NCIMB 9240 / NCTC 8049): dtd, D-aminoacyl-tRNA deacylase (A0KEZ2; by sequence model)
- Aeropyrum pernix (strain ATCC 700893 / DSM 11879 / JCM 9820 / NBRC 100138 / K1): dtdA, D-aminoacyl-tRNA deacylase (Q9YBW7; by sequence model)
- Akkermansia muciniphila (strain ATCC BAA-835 / DSM 22959 / JCM 33894 / BCRC 81048 / CCUG 64013 / CIP 107961 / Muc): dtd, D-aminoacyl-tRNA deacylase (B2UQS5; by sequence model)
- Albidiferax ferrireducens (strain ATCC BAA-621 / DSM 15236 / T118) (Rhodoferax ferrireducens): dtd, D-aminoacyl-tRNA deacylase (Q220S3; by sequence model)
- Alcanivorax borkumensis (strain ATCC 700651 / DSM 11573 / NCIMB 13689 / SK2): dtd, D-aminoacyl-tRNA deacylase (Q0VM94; by sequence model)
- Aliivibrio fischeri (strain ATCC 700601 / ES114) (Vibrio fischeri): dtd, D-aminoacyl-tRNA deacylase (Q5E8Q0; by sequence model)
- Aliivibrio fischeri (strain MJ11) (Vibrio fischeri): dtd, D-aminoacyl-tRNA deacylase (B5FFD2; by sequence model)
- Aliivibrio salmonicida (strain LFI1238) (Vibrio salmonicida (strain LFI1238)): dtd, D-aminoacyl-tRNA deacylase (B6EGQ6; by sequence model)
- Alkalilimnicola ehrlichii (strain ATCC BAA-1101 / DSM 17681 / MLHE-1): dtd, D-aminoacyl-tRNA deacylase (Q0A5C9; by sequence model)
- Alkaliphilus metalliredigens (strain QYMF): dtd, D-aminoacyl-tRNA deacylase (A6TQP0; by sequence model)
- Alkaliphilus oremlandii (strain OhILAs) (Clostridium oremlandii (strain OhILAs)): dtd, D-aminoacyl-tRNA deacylase (A8MGN0; by sequence model)
- Alteromonas mediterranea (strain DSM 17117 / CIP 110805 / LMG 28347 / Deep ecotype): dtd, D-aminoacyl-tRNA deacylase (B4RYB0; by sequence model)
- Anaeromyxobacter dehalogenans (strain 2CP-C): dtd, D-aminoacyl-tRNA deacylase (Q2IMC5; by sequence model)
- Anoxybacillus flavithermus (strain DSM 21510 / WK1): dtd, D-aminoacyl-tRNA deacylase (B7GFP2; by sequence model)
- Aquifex aeolicus (strain VF5): dtd, D-aminoacyl-tRNA deacylase (O66742; by sequence model)
- Archaeoglobus fulgidus (strain ATCC 49558 / DSM 4304 / JCM 9628 / NBRC 100126 / VC-16): dtdA, D-aminoacyl-tRNA deacylase (O29630; by sequence model)
- Aromatoleum aromaticum (strain DSM 19018 / LMG 30748 / EbN1) (Azoarcus sp. (strain EbN1)): dtd, D-aminoacyl-tRNA deacylase (Q5P951; by sequence model)
- Azoarcus olearius: dtd, D-aminoacyl-tRNA deacylase (A1K1M2; by sequence model)
- Azobacteroides pseudotrichonymphae genomovar. CFP2: dtd, D-aminoacyl-tRNA deacylase (B6YS15; by sequence model)
- Azotobacter vinelandii (strain DJ / ATCC BAA-1303): dtd, D-aminoacyl-tRNA deacylase (C1DHT6; by sequence model)
- Bacillus amyloliquefaciens (Bacillus velezensis): dtd, D-aminoacyl-tRNA deacylase (A0A023W421; by sequence model)
- Bacillus anthracis: dtd, D-aminoacyl-tRNA deacylase (Q81LI3; by sequence model)
- Bacillus anthracis (strain A0248): dtd, D-aminoacyl-tRNA deacylase (C3P993; by sequence model)
- Bacillus anthracis (strain CDC 684 / NRRL 3495): dtd, D-aminoacyl-tRNA deacylase (C3L611; by sequence model)
- Bacillus cereus (strain 03BB102): dtd, D-aminoacyl-tRNA deacylase (C1ESV0; by sequence model)
- Bacillus cereus (strain AH187): dtd, D-aminoacyl-tRNA deacylase (B7HQG5; by sequence model)
- Bacillus cereus (strain AH820): dtd, D-aminoacyl-tRNA deacylase (B7JPZ2; by sequence model)
- Bacillus cereus (strain ATCC 10987 / NRS 248): dtd, D-aminoacyl-tRNA deacylase (Q730C6; by sequence model)
- Bacillus cereus (strain ATCC 14579 / DSM 31 / CCUG 7414 / JCM 2152 / NBRC 15305 / NCIMB 9373 / NCTC 2599 / NRRL B-3711): dtd, D-aminoacyl-tRNA deacylase (Q817X5; by sequence model)
- Bacillus cereus (strain B4264): dtd, D-aminoacyl-tRNA deacylase (B7HE40; by sequence model)
- Bacillus cereus (strain G9842): dtd, D-aminoacyl-tRNA deacylase (B7IIR8; by sequence model)
- Bacillus cereus (strain Q1): dtd, D-aminoacyl-tRNA deacylase (B9IYY0; by sequence model)
- Bacillus cereus (strain ZK / E33L): dtd, D-aminoacyl-tRNA deacylase (Q634D8; by sequence model)
- Bacillus cytotoxicus (strain DSM 22905 / CIP 110041 / 391-98 / NVH 391-98): dtd, D-aminoacyl-tRNA deacylase (A7GT88; by sequence model)
- Bacillus licheniformis (strain ATCC 14580 / DSM 13 / JCM 2505 / CCUG 7422 / NBRC 12200 / NCIMB 9375 / NCTC 10341 / NRRL NRS-1264 / Gibson 46): dtd, D-aminoacyl-tRNA deacylase (Q65GR0; by sequence model)
- Bacillus mycoides (strain KBAB4) (Bacillus weihenstephanensis): dtd, D-aminoacyl-tRNA deacylase (A9VIN2; by sequence model)
- Bacillus pumilus (strain SAFR-032): dtd, D-aminoacyl-tRNA deacylase (A8FFP8; by sequence model)
- Bacillus thuringiensis (strain Al Hakam): dtd, D-aminoacyl-tRNA deacylase (A0RJ14; by sequence model)
- Bacillus thuringiensis subsp. konkukian (strain 97-27): dtd, D-aminoacyl-tRNA deacylase (Q6HDC0; by sequence model)
- Bacillus velezensis (strain DSM 23117 / BGSC 10A6 / LMG 26770 / FZB42) (Bacillus amyloliquefaciens subsp. plantarum): dtd, D-aminoacyl-tRNA deacylase (A7Z754; by sequence model)
- Bacteroides fragilis (strain ATCC 25285 / DSM 2151 / CCUG 4856 / JCM 11019 / LMG 10263 / NCTC 9343 / Onslow / VPI 2553 / EN-2): dtd, D-aminoacyl-tRNA deacylase (Q5LIY8; by sequence model)
- Bacteroides fragilis (strain YCH46): dtd, D-aminoacyl-tRNA deacylase (Q650H8; by sequence model)
- Bacteroides thetaiotaomicron (strain ATCC 29148 / DSM 2079 / JCM 5827 / CCUG 10774 / NCTC 10582 / VPI-5482 / E50): dtd, D-aminoacyl-tRNA deacylase (Q8A2P0; by sequence model)
- Bdellovibrio bacteriovorus (strain ATCC 15356 / DSM 50701 / NCIMB 9529 / HD100): dtd, D-aminoacyl-tRNA deacylase (Q6MMK8; by sequence model)
- Beutenbergia cavernae (strain ATCC BAA-8 / DSM 12333 / CCUG 43141 / JCM 11478 / NBRC 16432 / NCIMB 13614 / HKI 0122): dtd, D-aminoacyl-tRNA deacylase (C5C226; by sequence model)
- Bifidobacterium adolescentis (strain ATCC 15703 / DSM 20083 / NCTC 11814 / E194a): dtd, D-aminoacyl-tRNA deacylase (A1A216; by sequence model)
- Bifidobacterium animalis subsp. lactis (strain AD011): dtd, D-aminoacyl-tRNA deacylase (B8DSS1; by sequence model)
- Bifidobacterium longum (strain DJO10A): dtd, D-aminoacyl-tRNA deacylase (B3DQN7; by sequence model)
- Bifidobacterium longum (strain NCC 2705): dtd, D-aminoacyl-tRNA deacylase (Q8G4Q2; by sequence model)
- Bifidobacterium longum subsp. infantis (strain ATCC 15697 / DSM 20088 / JCM 1222 / NCTC 11817 / S12): dtd, D-aminoacyl-tRNA deacylase (B7GQ87; by sequence model)
- Bos taurus (Bovine): DTD1, D-aminoacyl-tRNA deacylase 1 (Q2T9V8; by similarity)
- Brevibacillus brevis (strain 47 / JCM 6285 / NBRC 100599): dtd, D-aminoacyl-tRNA deacylase (C0ZAQ1; by sequence model)
- Burkholderia ambifaria (strain ATCC BAA-244 / DSM 16087 / CCUG 44356 / LMG 19182 / AMMD) (Burkholderia cepacia (strain AMMD)): dtd, D-aminoacyl-tRNA deacylase (Q0BI86; by sequence model)
- Burkholderia ambifaria (strain MC40-6): dtd, D-aminoacyl-tRNA deacylase (B1YTD6; by sequence model)
- Burkholderia cenocepacia (strain ATCC BAA-245 / DSM 16553 / LMG 16656 / NCTC 13227 / J2315 / CF5610) (Burkholderia cepacia (strain J2315)): dtd, D-aminoacyl-tRNA deacylase (B4EET1; by sequence model)
- Burkholderia cenocepacia (strain HI2424): dtd, D-aminoacyl-tRNA deacylase (A0K4L0; by sequence model)
- Burkholderia lata (strain ATCC 17760 / DSM 23089 / LMG 22485 / NCIMB 9086 / R18194 / 383): dtd, D-aminoacyl-tRNA deacylase (Q39JJ5; by sequence model)
- Burkholderia mallei (strain ATCC 23344): dtd, D-aminoacyl-tRNA deacylase (Q62HB3; by sequence model)
- Burkholderia mallei (strain NCTC 10229): dtd, D-aminoacyl-tRNA deacylase (A2S590; by sequence model)
- Burkholderia mallei (strain NCTC 10247): dtd, D-aminoacyl-tRNA deacylase (A3MP68; by sequence model)
- Burkholderia mallei (strain SAVP1): dtd, D-aminoacyl-tRNA deacylase (A1V060; by sequence model)
- Burkholderia multivorans (strain ATCC 17616 / 249): dtd, D-aminoacyl-tRNA deacylase (A9AH76; by sequence model)
- Burkholderia orbicola (strain AU 1054): dtd, D-aminoacyl-tRNA deacylase (Q1BZ40; by sequence model)
- Burkholderia orbicola (strain MC0-3): dtd, D-aminoacyl-tRNA deacylase (B1JVU9; by sequence model)
- Burkholderia pseudomallei (strain 1710b): dtd, D-aminoacyl-tRNA deacylase (Q3JNS1; by sequence model)
- Burkholderia pseudomallei (strain K96243): dtd, D-aminoacyl-tRNA deacylase (Q63QX1; by sequence model)
- Burkholderia thailandensis (strain ATCC 700388 / DSM 13276 / CCUG 48851 / CIP 106301 / E264): dtd, D-aminoacyl-tRNA deacylase (Q2SZ60; by sequence model)
- Burkholderia vietnamiensis (strain G4 / LMG 22486) (Burkholderia cepacia (strain R1808)): dtd, D-aminoacyl-tRNA deacylase (A4JBK9; by sequence model)
- Caldanaerobacter subterraneus subsp. tengcongensis (strain DSM 15242 / JCM 11007 / NBRC 100824 / MB4) (Thermoanaerobacter tengcongensis): dtd, D-aminoacyl-tRNA deacylase (Q8RAL7; by sequence model)
- Caldicellulosiruptor bescii (strain ATCC BAA-1888 / DSM 6725 / KCTC 15123 / Z-1320) (Anaerocellum thermophilum): dtd, D-aminoacyl-tRNA deacylase (B9ML29; by sequence model)
- Caldicellulosiruptor saccharolyticus (strain ATCC 43494 / DSM 8903 / Tp8T 6331): dtd, D-aminoacyl-tRNA deacylase (A4XI81; by sequence model)
- Caldivirga maquilingensis (strain ATCC 700844 / DSM 13496 / JCM 10307 / IC-167): dtdA, D-aminoacyl-tRNA deacylase (A8MCV2; by sequence model)
- Candida glabrata (strain ATCC 2001 / BCRC 20586 / JCM 3761 / NBRC 0622 / NRRL Y-65 / CBS 138) (Yeast) (Nakaseomyces glabratus): DTD1, D-aminoacyl-tRNA deacylase (Q6FT39; by similarity)
- Carboxydothermus hydrogenoformans (strain ATCC BAA-161 / DSM 6008 / Z-2901): dtd, D-aminoacyl-tRNA deacylase (Q3A9Z9; by sequence model)
- Cellvibrio japonicus (strain Ueda107) (Pseudomonas fluorescens subsp. cellulosa): dtd, D-aminoacyl-tRNA deacylase (B3PHR3; by sequence model)
- Cenarchaeum symbiosum (strain A): dtdA, D-aminoacyl-tRNA deacylase (A0RUG0; by sequence model)
- Cereibacter sphaeroides (strain ATCC 17023 / DSM 158 / JCM 6121 / CCUG 31486 / LMG 2827 / NBRC 12203 / NCIMB 8253 / ATH 2.4.1.) (Rhodobacter sphaeroides): dtd, D-aminoacyl-tRNA deacylase (Q3J474; by sequence model)
- Cereibacter sphaeroides (strain ATCC 17029 / ATH 2.4.9) (Rhodobacter sphaeroides): dtd, D-aminoacyl-tRNA deacylase (A3PI75; by sequence model)
- Cereibacter sphaeroides (strain KD131 / KCTC 12085) (Rhodobacter sphaeroides): dtd, D-aminoacyl-tRNA deacylase (B9KPE1; by sequence model)
- Chlorobaculum parvum (strain DSM 263 / NCIMB 8327) (Chlorobium vibrioforme subsp. thiosulfatophilum): dtd, D-aminoacyl-tRNA deacylase (B3QL07; by sequence model)
- Chlorobaculum tepidum (strain ATCC 49652 / DSM 12025 / NBRC 103806 / TLS) (Chlorobium tepidum): dtd, D-aminoacyl-tRNA deacylase (Q8KBF6; by sequence model)
- Chlorobium limicola (strain DSM 245 / NBRC 103803 / 6330): dtd, D-aminoacyl-tRNA deacylase (B3EG59; by sequence model)
- Chlorobium phaeobacteroides (strain DSM 266 / SMG 266 / 2430): dtd, D-aminoacyl-tRNA deacylase (A1BI65; by sequence model)
- Chloroflexus aggregans (strain MD-66 / DSM 9485): dtd, D-aminoacyl-tRNA deacylase (B8G857; by sequence model)
- Chloroflexus aurantiacus (strain ATCC 29364 / DSM 637 / Y-400-fl): dtd, D-aminoacyl-tRNA deacylase (B9LIV8; by sequence model)
- Chloroflexus aurantiacus (strain ATCC 29366 / DSM 635 / J-10-fl): dtd, D-aminoacyl-tRNA deacylase (A9WE39; by sequence model)
- Chloroherpeton thalassium (strain ATCC 35110 / GB-78): dtd, D-aminoacyl-tRNA deacylase (B3QTV8; by sequence model)
- Christiangramia forsetii (strain DSM 17595 / CGMCC 1.15422 / KT0803) (Gramella forsetii): dtd, D-aminoacyl-tRNA deacylase (A0LY87; by sequence model)
- Chromobacterium violaceum (strain ATCC 12472 / DSM 30191 / JCM 1249 / CCUG 213 / NBRC 12614 / NCIMB 9131 / NCTC 9757 / MK): dtd, D-aminoacyl-tRNA deacylase (Q7NYM3; by sequence model)
- Chromohalobacter israelensis (strain ATCC BAA-138 / DSM 3043 / CIP 106854 / NCIMB 13768 / 1H11) (Chromohalobacter salexigens): dtd, D-aminoacyl-tRNA deacylase (Q1QSS9; by sequence model)
- Citrifermentans bemidjiense (strain ATCC BAA-1014 / DSM 16622 / JCM 12645 / Bem) (Geobacter bemidjiensis): dtd, D-aminoacyl-tRNA deacylase (B5EAS6; by sequence model)
- Citrobacter koseri (strain ATCC BAA-895 / CDC 4225-83 / SGSC4696): dtd, D-aminoacyl-tRNA deacylase (A8AL53; by sequence model)
- Clostridioides difficile (strain 630) (Peptoclostridium difficile): dtd, D-aminoacyl-tRNA deacylase (Q183H9; by sequence model)
- Clostridium acetobutylicum (strain ATCC 824 / DSM 792 / JCM 1419 / IAM 19013 / LMG 5710 / NBRC 13948 / NRRL B-527 / VKM B-1787 / 2291 / W): dtd, D-aminoacyl-tRNA deacylase (Q97GU2; by sequence model)
- Clostridium beijerinckii (strain ATCC 51743 / NCIMB 8052) (Clostridium acetobutylicum): dtd, D-aminoacyl-tRNA deacylase (A6LTN7; by sequence model)
- Clostridium botulinum (strain 657 / Type Ba4): dtd, D-aminoacyl-tRNA deacylase (C3KTC0; by sequence model)
- Clostridium botulinum (strain ATCC 19397 / Type A): dtd, D-aminoacyl-tRNA deacylase (A7FY07; by sequence model)
- Clostridium botulinum (strain Alaska E43 / Type E3): dtd, D-aminoacyl-tRNA deacylase (B2V347; by sequence model)
- Clostridium botulinum (strain Eklund 17B / Type B): dtd, D-aminoacyl-tRNA deacylase (B2TN01; by sequence model)
- Clostridium botulinum (strain Hall / ATCC 3502 / NCTC 13319 / Type A): dtd, D-aminoacyl-tRNA deacylase (A5I6D9; by sequence model)
- Clostridium botulinum (strain Kyoto / Type A2): dtd, D-aminoacyl-tRNA deacylase (C1FKE9; by sequence model)
- Clostridium botulinum (strain Langeland / NCTC 10281 / Type F): dtd, D-aminoacyl-tRNA deacylase (A7GHS6; by sequence model)
- Clostridium botulinum (strain Loch Maree / Type A3): dtd, D-aminoacyl-tRNA deacylase (B1L0A0; by sequence model)
- Clostridium botulinum (strain Okra / Type B1): dtd, D-aminoacyl-tRNA deacylase (B1IME1; by sequence model)
- Clostridium kluyveri (strain ATCC 8527 / DSM 555 / NBRC 12016 / NCIMB 10680 / K1): dtd, D-aminoacyl-tRNA deacylase (A5N1Z2; by sequence model)
- Clostridium novyi (strain NT): dtd, D-aminoacyl-tRNA deacylase (A0PZW6; by sequence model)
- Clostridium perfringens (strain 13 / Type A): dtd, D-aminoacyl-tRNA deacylase (Q8XJ24; by sequence model)
- Clostridium perfringens (strain ATCC 13124 / DSM 756 / JCM 1290 / NCIMB 6125 / NCTC 8237 / Type A): dtd, D-aminoacyl-tRNA deacylase (Q0TP24; by sequence model)
- Clostridium perfringens (strain SM101 / Type A): dtd, D-aminoacyl-tRNA deacylase (Q0SRP4; by sequence model)
- Clostridium tetani (strain Massachusetts / E88): dtd, D-aminoacyl-tRNA deacylase (Q892A9; by sequence model)
- Colwellia psychrerythraea (strain 34H / ATCC BAA-681) (Vibrio psychroerythus): dtd, D-aminoacyl-tRNA deacylase (Q489A4; by sequence model)
- Corynebacterium efficiens (strain DSM 44549 / YS-314 / AJ 12310 / JCM 11189 / NBRC 100395): dtd, D-aminoacyl-tRNA deacylase (Q8FPG8; by sequence model)
- Corynebacterium glutamicum (strain ATCC 13032 / DSM 20300 / JCM 1318 / BCRC 11384 / CCUG 27702 / LMG 3730 / NBRC 12168 / NCIMB 10025 / NRRL B-2784 / 534): dtd, D-aminoacyl-tRNA deacylase (Q8NP96; by sequence model)
- Corynebacterium glutamicum (strain R): dtd, D-aminoacyl-tRNA deacylase (A4QES6; by sequence model)
- Corynebacterium kroppenstedtii (strain DSM 44385 / JCM 11950 / CIP 105744 / CCUG 35717): dtd, D-aminoacyl-tRNA deacylase (C4LJ12; by sequence model)
- Corynebacterium urealyticum (strain ATCC 43042 / DSM 7109): dtd, D-aminoacyl-tRNA deacylase (B1VDF7; by sequence model)
- Cronobacter sakazakii (strain ATCC BAA-894) (Enterobacter sakazakii): dtd, D-aminoacyl-tRNA deacylase (A7MQD6; by sequence model)
- Cupriavidus metallidurans (strain ATCC 43123 / DSM 2839 / NBRC 102507 / CH34) (Ralstonia metallidurans): dtd, D-aminoacyl-tRNA deacylase (Q1LRC2; by sequence model)
- Cupriavidus necator (strain ATCC 17699 / DSM 428 / KCTC 22496 / NCIMB 10442 / H16 / Stanier 337) (Ralstonia eutropha): dtd, D-aminoacyl-tRNA deacylase (Q0KED0; by sequence model)
- Cupriavidus pinatubonensis (strain JMP 134 / LMG 1197) (Cupriavidus necator (strain JMP 134)): dtd, D-aminoacyl-tRNA deacylase (Q475S4; by sequence model)
- Cupriavidus taiwanensis (strain DSM 17343 / BCRC 17206 / CCUG 44338 / CIP 107171 / LMG 19424 / R1) (Ralstonia taiwanensis (strain LMG 19424)): dtd, D-aminoacyl-tRNA deacylase (B2AH66; by sequence model)
- Cutibacterium acnes (strain DSM 16379 / KPA171202) (Propionibacterium acnes): dtd, D-aminoacyl-tRNA deacylase (Q6AAW5; by sequence model)
- Cyanothece sp. (strain PCC 7425 / ATCC 29141): dtd, D-aminoacyl-tRNA deacylase (B8HUW5; by sequence model)
- Cytophaga hutchinsonii (strain ATCC 33406 / DSM 1761 / CIP 103989 / NBRC 15051 / NCIMB 9469 / D465): dtd, D-aminoacyl-tRNA deacylase (Q11RA1; by sequence model)
- Dechloromonas aromatica (strain RCB): dtd, D-aminoacyl-tRNA deacylase (Q47K67; by sequence model)
- Dehalococcoides mccartyi (strain ATCC BAA-2100 / JCM 16839 / KCTC 5957 / BAV1): dtd, D-aminoacyl-tRNA deacylase (A5FSN9; by sequence model)
- Dehalococcoides mccartyi (strain ATCC BAA-2266 / KCTC 15142 / 195) (Dehalococcoides ethenogenes (strain 195)): dtd, D-aminoacyl-tRNA deacylase (Q3ZAH5; by sequence model)
- Dehalococcoides mccartyi (strain CBDB1): dtd, D-aminoacyl-tRNA deacylase (Q3ZWA4; by sequence model)
- Deinococcus deserti (strain DSM 17065 / CIP 109153 / LMG 22923 / VCD115): dtd, D-aminoacyl-tRNA deacylase (C1CUI9; by sequence model)
- Deinococcus geothermalis (strain DSM 11300 / CIP 105573 / AG-3a): dtd, D-aminoacyl-tRNA deacylase (Q1IY72; by sequence model)
- Deinococcus radiodurans (strain ATCC 13939 / DSM 20539 / JCM 16871 / CCUG 27074 / LMG 4051 / NBRC 15346 / NCIMB 9279 / VKM B-1422 / R1): dtd, D-aminoacyl-tRNA deacylase (Q9RVY1; by sequence model)
- Delftia acidovorans (strain DSM 14801 / SPH-1): dtd, D-aminoacyl-tRNA deacylase (A9BUE9; by sequence model)
- Desulfatibacillum aliphaticivorans: dtd, D-aminoacyl-tRNA deacylase (B8FHU4; by sequence model)
- Desulfitobacterium hafniense (strain DSM 10664 / DCB-2): dtd, D-aminoacyl-tRNA deacylase (B8FQT8; by sequence model)
- Desulfitobacterium hafniense (strain Y51): dtd, D-aminoacyl-tRNA deacylase (Q24UQ3; by sequence model)
- Desulforamulus reducens (strain ATCC BAA-1160 / DSM 100696 / MI-1) (Desulfotomaculum reducens): dtd, D-aminoacyl-tRNA deacylase (A4J2H0; by sequence model)
- Desulforudis audaxviator (strain MP104C): dtd, D-aminoacyl-tRNA deacylase (B1I337; by sequence model)
- Desulfosudis oleivorans (strain DSM 6200 / JCM 39069 / Hxd3) (Desulfococcus oleovorans): dtd, D-aminoacyl-tRNA deacylase (A8ZUJ9; by sequence model)
- Desulfotalea psychrophila (strain LSv54 / DSM 12343): dtd, D-aminoacyl-tRNA deacylase (Q6AS26; by sequence model)
- Desulfovibrio desulfuricans (strain ATCC 27774 / DSM 6949 / MB): dtd, D-aminoacyl-tRNA deacylase (B8J080; by sequence model)
- Desulfurococcus amylolyticus (strain DSM 18924 / JCM 16383 / VKM B-2413 / 1221n) (Desulfurococcus kamchatkensis): dtdA, D-aminoacyl-tRNA deacylase (B8D4Z8; by sequence model)
- Dichelobacter nodosus (strain VCS1703A): dtd, D-aminoacyl-tRNA deacylase (A5EVP7; by sequence model)
- Dictyoglomus thermophilum (strain ATCC 35947 / DSM 3960 / H-6-12): dtd, D-aminoacyl-tRNA deacylase (B5YDT2; by sequence model)
- Dictyoglomus turgidum (strain DSM 6724 / Z-1310): dtd, D-aminoacyl-tRNA deacylase (B8E1C2; by sequence model)
- Dictyostelium discoideum (Social amoeba): dtd, D-aminoacyl-tRNA deacylase (Q54EY1; by similarity)
- Dinoroseobacter shibae (strain DSM 16493 / NCIMB 14021 / DFL 12): dtd, D-aminoacyl-tRNA deacylase (A8LJ36; by sequence model)
- Ectopseudomonas mendocina (strain ymp) (Pseudomonas mendocina): dtd, D-aminoacyl-tRNA deacylase (A4XPL8; by sequence model)
- Edwardsiella ictaluri (strain 93-146): dtd, D-aminoacyl-tRNA deacylase (C5BC71; by sequence model)
- Enterobacter sp. (strain 638): dtd, D-aminoacyl-tRNA deacylase (A4WGB6; by sequence model)
- Enterococcus faecalis (strain ATCC 700802 / V583): dtd, D-aminoacyl-tRNA deacylase (Q833H9; by sequence model)
- Eremothecium gossypii (strain ATCC 10895 / CBS 109.51 / FGSC 9923 / NRRL Y-1056) (Yeast) (Ashbya gossypii): DTD1, D-aminoacyl-tRNA deacylase (Q75E22; by similarity)
- Erwinia tasmaniensis (strain DSM 17950 / CFBP 7177 / CIP 109463 / NCPPB 4357 / Et1/99): dtd, D-aminoacyl-tRNA deacylase (B2VFA6; by sequence model)
- Escherichia coli (strain 55989 / EAEC): dtd, D-aminoacyl-tRNA deacylase (B7L9D6; by sequence model)
- Escherichia coli (strain ATCC 8739 / DSM 1576 / NBRC 3972 / NCIMB 8545 / WDCM 00012 / Crooks): dtd, D-aminoacyl-tRNA deacylase (B1IVJ1; by sequence model)
- Escherichia coli (strain K12 / DH10B): dtd, D-aminoacyl-tRNA deacylase (B1XB55; by sequence model)
- Escherichia coli (strain K12 / MC4100 / BW2952): dtd, D-aminoacyl-tRNA deacylase (C5A055; by sequence model)
- Escherichia coli (strain SE11): dtd, D-aminoacyl-tRNA deacylase (B6I4M4; by sequence model)
- Escherichia coli (strain SMS-3-5 / SECEC): dtd, D-aminoacyl-tRNA deacylase (B1LMS1; by sequence model)
- Escherichia coli (strain UTI89 / UPEC): dtd, D-aminoacyl-tRNA deacylase (Q1R431; by sequence model)
- Escherichia coli O127:H6 (strain E2348/69 / EPEC): dtd, D-aminoacyl-tRNA deacylase (B7UNK4; by sequence model)
- Escherichia coli O139:H28 (strain E24377A / ETEC): dtd, D-aminoacyl-tRNA deacylase (A7ZU92; by sequence model)
- Escherichia coli O157:H7: dtd, D-aminoacyl-tRNA deacylase (P0A6M6; by sequence model)
- Escherichia coli O157:H7 (strain EC4115 / EHEC): dtd, D-aminoacyl-tRNA deacylase (B5YZ24; by sequence model)
- Escherichia coli O17:K52:H18 (strain UMN026 / ExPEC): dtd, D-aminoacyl-tRNA deacylase (B7NFI6; by sequence model)
- Escherichia coli O1:K1 / APEC: dtd, D-aminoacyl-tRNA deacylase (A1AI64; by sequence model)
- Escherichia coli O45:K1 (strain S88 / ExPEC): dtd, D-aminoacyl-tRNA deacylase (B7MI18; by sequence model)
- Escherichia coli O6:H1 (strain CFT073 / ATCC 700928 / UPEC): dtd, D-aminoacyl-tRNA deacylase (P0A6M5; by sequence model)
- Escherichia coli O6:K15:H31 (strain 536 / UPEC): dtd, D-aminoacyl-tRNA deacylase (Q0TAH5; by sequence model)
- Escherichia coli O7:K1 (strain IAI39 / ExPEC): dtd, D-aminoacyl-tRNA deacylase (B7NUY4; by sequence model)
- Escherichia coli O8 (strain IAI1): dtd, D-aminoacyl-tRNA deacylase (B7M686; by sequence model)
